Reaction: S-Adenosyl-L-methionine + Succinate <-> Unknown + S-Adenosyl-L-homocysteine (SABIO-RK)
MetaNetX Reaction: MNXR172911

Also curated for: Escherichia coli EC 2.1.1.144 trans-aconitate 2-methyltransferase (PMID 11695919); Saccharomyces cerevisiae EC 2.1.1.145 trans-aconitate 3-methyltransferase (PMID 11695919).